AMP biosynthesis via salvage pathway in Pseudomonas aeruginosa (strain ATCC 15692 / DSM 22644 / CIP 104116 / JCM 14847 / LMG 12228 / 1C / PRS 101 / PAO1)

Class: Purine metabolism

Sub-pathway: AMP from ADP
Step 1 of 1: Adenylate kinase, gene adk (PA3686), UniProt Q9HXV4, EC 2.7.4.3
  AMP + ATP = 2 ADP [RHEA:12973]
  Location: Cytoplasm
  Evidence for the pathway: by sequence model

Sub-pathway: AMP from adenine
Step 1 of 1: Adenine phosphoribosyltransferase, gene apt (PA1543), UniProt Q04633, EC 2.4.2.7
  AMP + diphosphate = 5-phospho-alpha-D-ribose 1-diphosphate + adenine [RHEA:16609]
  Location: Cytoplasm
  Evidence for the pathway: by sequence model
